MNXR205647: reaction in the MetaNetX namespace

Reaction: 1-nitronaphthalene (MNXM5417) [side 1] = 1-nitronaphthalene (MNXM5417) [side 2]
Mass and charge balanced. Transport between compartments.
Compounds:
- 1-nitronaphthalene (MNXM5417; chebi:34104), C10H7NO2, charge 0, SMILES O=[N+]([O-])C1=CC=CC2=CC=CC=C21

The same reaction in each source database:
- VMH HMR_7123: 1-nitronaphthalene [extracellular] => 1-nitronaphthalene [cytosol]
